Proteasomal dysfunction
Key event 1585, AOP-Wiki

Level of organisation: Molecular
Upstream events: Interaction of α-diketones with arginine residues; Increase, Mitochondrial dysfunction; Increase, Oxidative Stress
Downstream events: Airway epithelial injury; Accumulation of misfolded proteins

Part of:
- α-diketone-induced bronchiolitis obliterans (AOP 280, as key event)
- Calcium overload in dopaminergic neurons of the substantia nigra leading to parkinsonian motor deficits (AOP 464, as key event)

How it works:
The covalent interaction of α-diketones with arginines leads to altered structure and functioning of proteins. Indication of widespread protein damage was observed in DA exposed mice (Hubbs et al. 2016)

How it is measured or detected:
The inactivation of enzymes due to the interaction of α-diketones with arginine residues at their active sites has been demonstrated (Chen and Chen 2003). Protein damage has been measured by accumulation of ubiquitin and sequestosome-1 in the lungs of exposed mice (Hubbs et al. 2016)

References:
Chen, G., Chen, X., 2003. Arginine residues in the active site of human phenol sulfotransferase (SULT1A1). J. Biol. Chem. 278, 36358–36364.
Hubbs, A. F., Fluharty, K. L., Edwards, R. J., Barnabei, J. L., Grantham, J. T., Palmer, S. M., … Sriram, K. (2016). Accumulation of Ubiquitin and Sequestosome-1 Implicate Protein Damage in Diacetyl-Induced Cytotoxicity. In American Journal of Pathology (Vol. 186, pp. 2887–2908). https://doi.org/10.1016/j.ajpath.2016.07.018
More, S.S., et al., 2012a. The butter flavorant, diacetyl, forms a covalent adduct with 2-deoxyguanosine, uncoils DNA, and leads to cell death. J. Agric. Food Chem. 60, 3311–3317.